Pathway: peptidoglycan biosynthesis
Organism: Bordetella pertussis (strain Tohama I / ATCC BAA-589 / NCTC 13251)

Class: Cell wall biogenesis

Member: D-alanine--D-alanine ligase, gene ddl (BP3021), UniProt Q7VUQ5, EC 6.3.2.4
  2 D-alanine + ATP = D-alanyl-D-alanine + ADP + phosphate + H(+) [RHEA:11224]
  Cofactors: Mg(2+), Mn(2+)
  Location: Cytoplasm
  Evidence for the pathway: by sequence model
Member: Phospho-N-acetylmuramoyl-pentapeptide-transferase, gene mraY (BP3026), UniProt Q7VUQ0, EC 2.7.8.13
  UDP-N-acetyl-alpha-D-muramoyl-L-alanyl-gamma-D-glutamyl-meso-2,6-diaminopimeloyl-D-alanyl-D-alanine + di-trans,octa-cis-undecaprenyl phosphate = di-trans,octa-cis-undecaprenyl diphospho-N-acetyl-alpha-D-muramoyl-L-alanyl-D-glutamyl-meso-2,6-diaminopimeloyl-D-alanyl-D-alanine + UMP [RHEA:28386]
  Cofactors: Mg(2+)
  Location: Cell inner membrane; Multi-pass membrane protein
  Evidence for the pathway: by sequence model
Member: Biosynthetic peptidoglycan transglycosylase, gene mtgA (BP0326), UniProt Q7W039, EC 2.4.99.28
  [GlcNAc-(1->4)-Mur2Ac(oyl-L-Ala-gamma-D-Glu-L-Lys-D-Ala-D-Ala)](n)-di-trans,octa-cis-undecaprenyl diphosphate + beta-D-GlcNAc-(1->4)-Mur2Ac(oyl-L-Ala-gamma-D-Glu-L-Lys-D-Ala-D-Ala)-di-trans,octa-cis-undecaprenyl diphosphate = [GlcNAc-(1->4)-Mur2Ac(oyl-L-Ala-gamma-D-Glu-L-Lys-D-Ala-D-Ala)](n+1)-di-trans,octa-cis-undecaprenyl diphosphate + di-trans,octa-cis-undecaprenyl diphosphate + H(+) [RHEA:23708]
  Location: Cell inner membrane; Single-pass membrane protein
  Evidence for the pathway: by sequence model
Member: UDP-N-acetylglucosamine 1-carboxyvinyltransferase, gene murA (BP3766), UniProt Q7VSZ3, EC 2.5.1.7
  phosphoenolpyruvate + UDP-N-acetyl-alpha-D-glucosamine = UDP-N-acetyl-3-O-(1-carboxyvinyl)-alpha-D-glucosamine + phosphate [RHEA:18681]
  Location: Cytoplasm
  Evidence for the pathway: by sequence model
Member: UDP-N-acetylenolpyruvoylglucosamine reductase, gene murB (BP2510), UniProt Q9X6Y8, EC 1.3.1.98
  UDP-N-acetyl-alpha-D-muramate + NADP(+) = UDP-N-acetyl-3-O-(1-carboxyvinyl)-alpha-D-glucosamine + NADPH + H(+) [RHEA:12248]
  Cofactors: FAD
  Location: Cytoplasm
  Function: Cell wall formation.
Member: UDP-N-acetylmuramate--L-alanine ligase, gene murC (BP3022), UniProt Q7VUQ4, EC 6.3.2.8
  UDP-N-acetyl-alpha-D-muramate + L-alanine + ATP = UDP-N-acetyl-alpha-D-muramoyl-L-alanine + ADP + phosphate + H(+) [RHEA:23372]
  Location: Cytoplasm
  Function: Cell wall formation.
  Evidence for the pathway: by sequence model
Member: UDP-N-acetylmuramoylalanine--D-glutamate ligase, gene murD (BP3025), UniProt Q7VUQ1, EC 6.3.2.9
  UDP-N-acetyl-alpha-D-muramoyl-L-alanine + D-glutamate + ATP = UDP-N-acetyl-alpha-D-muramoyl-L-alanyl-D-glutamate + ADP + phosphate + H(+) [RHEA:16429]
  Location: Cytoplasm
  Function: Cell wall formation. Catalyzes the addition of glutamate to the nucleotide precursor UDP-N-acetylmuramoyl-L-alanine (UMA).
  Evidence for the pathway: by sequence model
Member: UDP-N-acetylglucosamine--N-acetylmuramyl-(pentapeptide) pyrophosphoryl-undecaprenol N-acetylglucosamine transferase, gene murG (BP3023), UniProt Q7VUQ3, EC 2.4.1.227
  di-trans,octa-cis-undecaprenyl diphospho-N-acetyl-alpha-D-muramoyl-L-alanyl-D-glutamyl-meso-2,6-diaminopimeloyl-D-alanyl-D-alanine + UDP-N-acetyl-alpha-D-glucosamine = di-trans,octa-cis-undecaprenyl diphospho-[N-acetyl-alpha-D-glucosaminyl-(1->4)]-N-acetyl-alpha-D-muramoyl-L-alanyl-D-glutamyl-meso-2,6-diaminopimeloyl-D-alanyl-D-alanine + UDP + H(+) [RHEA:31227]
  Location: Cell inner membrane; Peripheral membrane protein; Cytoplasmic side
  Evidence for the pathway: by sequence model
